VLDLR-AS1 (Homo sapiens): relations recorded in Comparative Toxicogenomics Database

VLDLR-AS1 is affected by 4,4'-sulfonyldiphenol [PMID 27685785]; acrylamide [PMID 32763439]; aflatoxin B1 [PMID 27153756]; all-trans-retinoic acid [PMID 23830798]; aristolochic acid A [PMID 33212167]; benzo[a]pyrene [PMID 27901495, 30157460]; benzo[e]pyrene [PMID 30157460]; bisphenol A [PMID 32387340]; butanal [PMID 26079696]; cyclosporin A [PMID 27989131]; deoxynivalenol [PMID 26763390]; folic acid [PMID 21867686]; malathion [PMID 37047231]; methapyrilene [PMID 30157460]; propanal [PMID 26079696]; propofol [PMID 35238236]; prothioconazole [PMID 35048155]; silicon dioxide [PMID 23806026]; triclosan [PMID 30510588]; valproic acid [PMID 29154799].